A KEGG ortholog group

Functional classification
- KEGG Orthology (KO) > Not Included in Pathway or Brite > Unclassified: genetic information processing > Viral proteins

The ortholog described above: Chlorovirus ATP-dependent RNA helicase
KEGG ortholog K26916
